Complex: Mp1-p14 scaffolding complex
Species: Mus musculus
Database: CORUM
Description: The authors describe that p14/MP1 acts as a MAPK-scaffolding complex anchored to late endosomes.
Functions: MAPK cascade; endosome
Purification: x-ray crystallography;  affinity chromatography technologies;  molecular sieving
Reference: PMID 15263099

Subunits (2):
- Lamtor2 (late endosomal/lysosomal adaptor, MAPK and MTOR activator 2): Ragulator complex protein LAMTOR2
- Lamtor3 (late endosomal/lysosomal adaptor, MAPK and MTOR activator 3): Ragulator complex protein LAMTOR3
